Caption: A) In the presence or absence of serum, tumor cell growth is dictated by cellular autophagy and growth/survival signals that are tightly controlled by PI3K/AKT and AMPK pathways convergent on mTOR by way of PRAS40. Physiological Ca2+ stores are absolutely required to maintain basal activation of the PI3K/AKT-PRAS40-mTOR signaling and cell growth. B) In a tumor microenvironment with pericellular ATP likely to be at high levels, activation of P2X7 on tumor cells leads to concurrent blockade of the mTOR signaling by way of AMPK-PRAS40 axis and the PI3K/AKT pathway. These are the two critical control nexuses for autophagy induction and growth inhibition that ultimately lead to tumor cell death. Ectonucleotidase CD39 protects tumor cells from antitumor activity of high levels of extracellular ATP , . Pathway key: →: Stimulation; –ı: Inhibition.
Paper: P2X7 Integrates PI3K/AKT and AMPK-PRAS40-mTOR Signaling Pathways to Mediate Tumor Cell Death. Shu Bian, et al. PLoS One. 2013;8(4):e60184. PMC3615040, F7
Pathway figure: P2X7 Integrates PI3K/AKT and AMPK-PRAS40-mTOR Signaling Pathways to Mediate Tumor Cell Death
